Schematic showing the role of H2S in endometriosis
H2S promotes proliferation of endometrial stromal cells via activating the NF-κB pathway in endometriosis. Shating Lei, et al. Am J Transl Res. 2018;10(12):4247-4257. PMC6325523, Figure 5

Schematic showing the role of H2S in endometriosis. Endometrial stromal cells (ESCs) from ectopic tissue of patients with endometriosis express high levels of cystathionine β-synthetase (CBS) and cystathionine γ-lyase (CSE), which catalyze cysteine into H2S. Endogenous or exogenous H2S activates the NF-κB signaling pathway, then enhances the survival and proliferation of ESCs, and finally promotes the progression of endometriosis. These effects can be reversed by aminooxyacetate (AOAA) and D, L-propargylglycine (PAG), inhibitors of CBS and CSE, respectively.
